MNXR164176: reaction in the MetaNetX namespace

Reaction: (5Z,8Z,11Z,14Z)-eicosatetraenoate (MNXM1107770) + a reduced flavin (MNXM728238) + O2 (MNXM735438) = 8,9-epoxy-(5Z,11Z,14Z)-eicosatrienoate (MNXM6139) + an oxidized flavin (MNXM729100) + H2O (WATER)
Not balanced or not checked.
EC numbers: 1.14.14.M19

The same reaction in each source database:
- MetaCyc RXN-19056: arachidonate + dioxygen + a reduced [NADPH-hemoprotein reductase] => 8,9-EET + H2O + an oxidized [NADPH-hemoprotein reductase]
